# PKC

Organism: Aplysia californica OX=6500
Source: iPTMnet
Note: the organism is that of the substrates

Substrates (phosphorylation sites) (1):
- O77210: S207 (UniProt); PMID 9792652
